EC 4.1.2.17: L-fuculose-phosphate aldolase

Reaction catalysed:
- L-fuculose 1-phosphate = (S)-lactaldehyde + dihydroxyacetone phosphate
Other names: fuculose aldolase; L-fuculose 1-phosphate aldolase; L-fuculose-1-phosphate lactaldehyde-lyase
Class: Lyases (EC 4.-.-.-) > Carbon-carbon lyases (EC 4.1.-.-) > Aldehyde-lyases (EC 4.1.2.-)
Rhea reactions: L-fuculose 1-phosphate = (S)-lactaldehyde + dihydroxyacetone phosphate (RHEA:12933)
Cofactors recorded on its proteins: Zn(2+) (11)
Pathways recorded on its proteins:
- Cofactor biosynthesis; coenzyme F420 biosynthesis (6)
- Carbohydrate degradation; L-fucose degradation; L-lactaldehyde and glycerone phosphate from L-fucose (5)

Swiss-Prot proteins (11 in 11 organisms):
- Escherichia coli (strain K12): fucA (P0AB87)
- Escherichia coli O157:H7: fucA (Q8X6R8)
- Escherichia coli O6:H1 (strain CFT073 / ATCC 700928 / UPEC): fucA (Q8FEF0)
- Haemophilus influenzae (strain ATCC 51907 / DSM 11121 / KW20 / Rd): fucA (P44777)
- Methanocaldococcus jannaschii (strain ATCC 43067 / DSM 2661 / JAL-1 / JCM 10045 / NBRC 100440) (Methanococcus jannaschii): fucA (Q58813)
- Methanococcus aeolicus (strain ATCC BAA-1280 / DSM 17508 / OCM 812 / Nankai-3): fucA (A6UTG8)
- Methanococcus maripaludis (strain C5 / ATCC BAA-1333): fucA (A4FWY9)
- Methanococcus maripaludis (strain C7 / ATCC BAA-1331): fucA (A6VGC7)
- Methanococcus maripaludis (strain DSM 14266 / JCM 13030 / NBRC 101832 / S2 / LL): fucA (Q6LY06)
- Methanococcus vannielii (strain ATCC 35089 / DSM 1224 / JCM 13029 / OCM 148 / SB): fucA (A6UPI8)
- Shigella flexneri: fucA (P0AB88)
